Reaction: PMF [side 1] + beta-L-rhamnose [side 1] = PMF [side 2] + beta-L-rhamnose [side 2]
Mass and charge balanced. Transport between compartments.
Compounds:
- PMF (MNXM01; mnx:PMF), H, charge 1, SMILES [H+]
- beta-L-rhamnose (MNXM5074; chebi:27586), C6H12O5, charge 0, SMILES C[C@@H]1O[C@H](O)[C@H](O)[C@H](O)[C@H]1O

The same reaction in each source database:
- ModelSEED: H+ [outside] + beta-L-Rhamnose [outside] = H+ [inside] + beta-L-Rhamnose [inside]

Names: TRANS-RXNAVI-26524.ce.brachyexp.CPD0-1112_CPD0-1112

Source identifiers: ModelSEED rxn29626
MetaNetX MNXR178912
